Ankrah2021 - Genome scale metabolic model of Drosophila gut microbe Acetobacter fabarum (BioModels MODEL2002040002): Biomass
Organism: Acetobacter fabarum
1 reaction.

- 0.000223 10-Formyltetrahydrofolate [cytoplasm] + 2.6e-05 [2Fe-2S] iron-sulfur cluster [cytoplasm] + 0.000223 2-Octaprenyl-6-hydroxyphenol [cytoplasm] + 0.00026 [4Fe-4S] iron-sulfur cluster [cytoplasm] + 0.513689 L-Alanine [cytoplasm] + 0.000223 S-Adenosyl-L-methionine [cytoplasm] + 0.295792 L-Arginine [cytoplasm] + 0.241055 L-Asparagine [cytoplasm] + 0.241055 L-Aspartate [cytoplasm] + 75.5522 ATP [cytoplasm] + 2e-06 Biotin [cytoplasm] + 0.005205 Calcium [cytoplasm] + 0.005205 Chloride [cytoplasm] + 0.000576 CoA [cytoplasm] + 2.5e-05 Co2+ [cytoplasm] + 0.133508 CTP [cytoplasm] + 0.000709 Cu2+ [cytoplasm] + 0.09158 L-Cysteine [cytoplasm] + 0.026166 dATP [cytoplasm] + 0.027017 dCTP [cytoplasm] + 0.027017 dGTP [cytoplasm] + 0.026166 dTTP [cytoplasm] + 0.000223 FAD [cytoplasm] + 0.006715 Fe2+ [cytoplasm] + 0.007808 Fe3+ [cytoplasm] + 0.26316 L-Glutamine [cytoplasm] + 0.26316 L-Glutamate [cytoplasm] + 0.612638 Glycine [cytoplasm] + 0.215096 GTP [cytoplasm] + 70.0288 H2O [cytoplasm] + 0.094738 L-Histidine [cytoplasm] + 0.290529 L-Isoleucine [cytoplasm] + 0.195193 potassium [cytoplasm] + 0.019456 KDO(2)-lipid IV(A) [cytoplasm] + 0.450531 L-Leucine [cytoplasm] + 0.343161 L-Lysine [cytoplasm] + 0.153686 L-Methionine [cytoplasm] + 0.008675 magnesium [cytoplasm] + 0.000223 5,10-Methylenetetrahydrofolate [cytoplasm] + 0.000691 Mn2+ [cytoplasm] + 7e-06 Molybdate [cytoplasm] + 0.013894 two disacharide linked murein units, pentapeptide crosslinked tetrapeptide (A2pm->D-ala) (middle of chain) [periplasm] + 0.001831 NAD+ [cytoplasm] + 0.000447 NADP+ [cytoplasm] + 0.013013 Ammonium [cytoplasm] + 0.000323 nickel [cytoplasm] + 0.045946 phosphatidylethanolamine (dihexadecanoyl, n-C16:0) [cytoplasm] + 0.02106 phosphatidylethanolamine (dihexadec-9enoyl, n-C16:1) [cytoplasm] + 0.185265 L-Phenylalanine [cytoplasm] + 0.000223 Protoheme [cytoplasm] + 0.221055 L-Proline [cytoplasm] + 0.000223 Pyridoxal 5-phosphate [cytoplasm] + 0.000223 Riboflavin [cytoplasm] + 0.215792 L-Serine [cytoplasm] + 0.000223 Siroheme [cytoplasm] + 0.004338 Sulfate [cytoplasm] + 9.8e-05 Succinyl-CoA [cytoplasm] + 0.000223 5,6,7,8-Tetrahydrofolate [cytoplasm] + 0.000223 Thiamine diphosphate [cytoplasm] + 0.253687 L-Threonine [cytoplasm] + 0.056843 L-Tryptophan [cytoplasm] + 0.137896 L-Tyrosine [cytoplasm] + 5.5e-05 Undecaprenyl diphosphate [cytoplasm] + 0.144104 UTP [cytoplasm] + 0.423162 L-Valine [cytoplasm] + 0.000341 Zinc [cytoplasm] => 75.3772 ADP [cytoplasm] + 75.3772 H+ [cytoplasm] + 75.3732 Phosphate [cytoplasm] + 0.773903 Diphosphate [cytoplasm]. AF_biomass, no gene assigned.